Automatic matches of the figure's words to Homo sapiens gene names (unchecked): ADORA2A, CAD, DFFB, ACOD1, ENTPD1, PDCD1, RPL17, CD274, PSMA1, PSMA2, PSMA3, PSMA4, PSMA5, PSMA6, PSMA7, PSMA8, PSMB1, PSMB10, PSMB2, PSMB3, PSMB4, PSMB5, PSMB6, PSMB7, PSMB8, PSMB9, PSMC1, PSMC2, PSMC3, PSMC4, PSMC5, PSMC6, PSMD1, PSMD10, PSMD11, PSMD12, PSMD13, PSMD14, PSMD2, PSMD3, PSMD4, PSMD5, PSMD6, PSMD7, PSMD8, PSMD9, PSME1, PSME2, PSME3, PSMF1, SEM1, USP5, CD8A, CD8B, ATP8A2, IL2, NT5E, IFNK, IFNW1, IFNA1, IFNA2, IFNA4, IFNA5, IFNA6, IFNA7, IFNA8, IFNA10, IFNA13, IFNA14, IFNA16, IFNA17, IFNA21, IFNB1

Caption: Therapeutic strategies to exploit the nucleotide metabolism–immunity interplay in the clinic. A Targeting purine or pyrimidine pathways; B blocking DNA synthesis; C inhibiting adenosine pathway; D fecal microbiota transplantation. CAD carbamoyl phosphate synthetase, aspartyl transcarbamoylase, and dihydroorotase, IMPDH inosine monophosphate dehydrogenase, MDSCs myeloid-derived suppressive cells, A2AR adenosine 2A receptor, CD39 ecto-nucleoside triphosphate diphosphohydrolase-1, ASOs antisense oligonucleotides, CD73 ecto-5-nucleotidase
Paper: Targeting nucleotide metabolism: a promising approach to enhance cancer immunotherapy. Huai-liang Wu, et al. J Hematol Oncol. 2022;15:45. PMC9044757, F3
Pathway figure: Targeting nucleotide metabolism: a promising approach to enhance cancer immunotherapy
